MNXR161650: Phospholipid: diacylglycerol acyltransferase (14:0/20:5(5Z,8Z,11Z,14Z,17Z)/18:3(6Z,9Z,12Z))

Reaction: 1,2-Diacyl-sn-glycerol(14:0/20:5(5Z,8Z,11Z,14Z,17Z)) (MNXM1091508) + Phosphatidylcholine(20:5(5Z,8Z,11Z,14Z,17Z)/18:3(6Z,9Z,12Z)) (MNXM1093801) = 1-20:5(5Z,8Z,11Z,14Z,17Z)-2-lysophosphatidylcholine (MNXM1091654) + Triacylglycerol (14:0/20:5(5Z,8Z,11Z,14Z,17Z)/18:3(6Z,9Z,12Z)) (MNXM1094167)
Not balanced or not checked.

The same reaction in each source database:
- BiGG PLDAGAT_MYRS_EPA_GLNA_PC_7_c (Phospholipid: diacylglycerol acyltransferase (14:0/20:5(5Z,8Z,11Z,14Z,17Z)/18:3(6Z,9Z,12Z))): 1-20:5(5Z,8Z,11Z,14Z,17Z)-2-lysophosphatidylcholine + Triacylglycerol (14:0/20:5(5Z,8Z,11Z,14Z,17Z)/18:3(6Z,9Z,12Z)) = 1,2-Diacyl-sn-glycerol(14:0/20:5(5Z,8Z,11Z,14Z,17Z)) + Phosphatidylcholine(20:5(5Z,8Z,11Z,14Z,17Z)/18:3(6Z,9Z,12Z))
